mitragynine
organism not stated, Comparative Toxicogenomics Database, MeSH C001801

Mitragynine binds to protein:
- ADORA2A, DRD2, HTR2C, HTR7 (PMID 27192616)

Mitragynine results in decreased activity of protein:
- ABCB1 (PMID 24841968)
